# NorR regulon

Organism: Ralstonia metallidurans CH34
Source: RegPrecise 3
Regulator type: Transcription factor
Regulation mode: activator (repressor)
Size: 2 genes in 2 operons
Method: comparative genomics reconstruction; positions are relative to the first gene's start codon

Regulated operons:
Operon norB
  Sites: CATGGTCAAAACAACCCTA at -163 (score 4.6); GATAGTCAAAAACACCCTA at -144 (score 3.9); CACGGTGAATATTACCGCG at -119 (score 5.1)
  norB (Rmet_3167): Nitric-oxide reductase (EC 1.7.99.7), quinol-dependent
Operon norR
  Sites: CGCGGTAATATTCACCGTG at -60 (score 5.1); TAGGGTGTTTTTGACTATC at -35 (score 3.9)
  norR (Rmet_3166): anaerobic nitric oxide reductase transcription regulator, Fis family

Biological process: Nitrosative stress response
Effector: Nitric oxide
Regulator family: Fis
Regulator locus tag: Rmet_3166
Regulog: NorR - Ralstonia
